Pathway figure: Didymin Ameliorates Liver Fibrosis by Alleviating Endoplasmic Reticulum Stress and Glycerophospholipid Metabolism: Based on Transcriptomics and Metabolomics
Paper: Didymin Ameliorates Liver Fibrosis by Alleviating Endoplasmic Reticulum Stress and Glycerophospholipid Metabolism: Based on Transcriptomics and Metabolomics. Yan Li, et al. Drug Des Devel Ther. 2022;16:1713-1729. PMC9188374, F10
Possible Mus musculus genes, matched automatically to the figure's text: cod, Vip, Was

Caption: Effects of Didymin on metabolites. (A) The PCA was analyzed by the Omicshare database (https://www.omicshare.com/tools/). (B) The Heatmap was analyzed by the Omicshare database (https://www.omicshare.com/tools/); the red plots represent the high abundance of metabolite, and the blue plots mean low abundance. (C) The OPLS-DA of the model vs normal. (E) The VIP diagram of the model vs normal. (D) The OPLS-DA of the didymin vs model. (F) The VIP diagram of the didymin vs model. (G) The metabolic pathways regulated by didymin were analyzed by MetaboAnalyst 5.0. (H) The Glycerophospholipid metabolism pathway; C00157: Phosphatidylcholine; C00350: Phosphatidylethanolamine.
